Data on one enzyme class from the literature (BRENDA) (part 2 of 21)
Reaction: Release of an N-terminal amino acid, Xaa-/-Yaa- from a peptide, amide or arylamide. Xaa is preferably Ala, but may be most amino acids including Pro (slow action). When a terminal hydrophobic residue is followed by a prolyl residue, the two may be released as an intact Xaa-Pro dipeptide

Reaction and mechanism:
- Release of an N-terminal amino acid, Xaa-/-Yaa- from a peptide, amide or arylamide. Xaa is preferably Ala, but may be most amino acids including Pro (slow action). When a terminal hydrophobic residue is followed by a prolyl residue, the two may be released as an intact Xaa-Pro dipeptide (residues E298 and Y381 located near the zinc ion, are involved in peptide cleavage. Residue M260 functions as a cushion to accept substrates with different N-terminal resiude sizes); Escherichia coli [Ito 2006]

Natural substrates and products:
- APN is a specific binding protein, and a putative midgut receptor, for Bacillus thuringiensis Cry11Ba toxin; Anopheles gambiae, Anopheles gambiae CDC G3 [Zhang 2008a]
- APN/CD13 plays multiple roles in morphogenesis during angiogenesis in vascular endothelium, enzyme inhibition by RNAi results in inhibition of capillary tube formation of umbilical vein endothelil cells; Homo sapiens [Fukasawa 2006]
- CD13 degrades the chemokine CXCL11, downregulates CXCR4 and modulates stromal cell-derived factor-1 (also known as CXCL12)-induced migration; Homo sapiens [Mina-Osorio 2008]
- CD13 hydrolyzes synthetic oligopeptides corresponding to the N terminus of interleukin-1a, interleukin-1b and interleukin-2, although natural interleukin-2 and G-CSF are resistant to hydrolysis; Homo sapiens [Mina-Osorio 2008]
- CD13 is a receptor for human coronavirus 229E and human cytomegalovirus; Homo sapiens [Mina-Osorio 2008]
- Cry1AC toxin induces APN shedding from midgut epithelial cells into the luminal fluid, and depletion of the membrane-anchored enzyme on the midgut epithelial cells; Lymantria dispar [Valaitis 2008]
- aminopeptidase N removes N-terminal amino acids from unsubstituted oligopeptides, amide or arylamide, with the exception of peptides with Pro in the penultimate position, the order of favored substrates is Ala>Phe>Tyr>Leu>Arg>Thr>Trp>Lys> Ser>Asp>His>Val; Homo sapiens [Mina-Osorio 2008]
- aminopeptidase regulation mechanisms and biological functions, overview; Escherichia coli, Pseudomonas aeruginosa, Lactococcus lactis, Streptococcus thermophilus, Lactobacillus delbrueckii, Latilactobacillus curvatus [Jankiewicz 2003]
- enzyme plays a critical role in angiogenesis; Homo sapiens [Bauvois 2003]
- functional co-localization of monocytic enzyme with the Fc gamma receptors CD32 and CD64 as part of a multimeric receptor complex, overview; Homo sapiens [Riemann 2005]
- in combination with CD26/dipeptidyl peptidase IV, aminopeptidase N processes chemokine ligand CXCL11, but not CXCL8, to generate truncated CXCL11 forms. The truncated CXCL11 fails to induce an intracellular calcium increase but is still able to bind and desensitize CXCR3 for intact CXCL11 signaling. Truncated CXCL11 fails to attract lymphocytes, and further processing by aminopeptidase N results in significant reduction of inhibition of HMVEC migration; Sus scrofa [Proost 2007]
- in vitro, CD13 participates in the metabolism of glutathione, somatostatin, thymopentin, neurokinin A, splenopentin, nociceptin (orphanin) FQ, and peptides derived from the thrombin receptor; Homo sapiens [Mina-Osorio 2008]
- insulin affects the lysosomal enzyme activity in kidney and liver, overview; Mus musculus [Witek 2004]
- mechanism of APN signaling, enzyme inhibition has anti-proliferative effect and causes strong immunosuppression both in vitro and in vivo including growth arrest, induction of immunosuppressive cytokines, e.g. TGF-beta1, reduced expression of inflammatory or T-cell stimulating cytokines, e.g. interleukin-2 and interleukin-12, and mosulation of T-cell signalling pathways, overview, catalytic mechanism, ligand binding structure, active site structure, dynamic opening and closing; Homo sapiens [Lendeckel 2004]
- role for CD13 in plasma membrane organization. Peptidase activity of CD13 is required for this regulatory activity; Homo sapiens [Petrovic 2007]
- the brain enzyme is involved in termination of the action of neuropeptides, especially of enkephalins and angiotensin III, the kidney enzyme contributes to the extracellular catabolism of glutathione, the intestinal enzyme acts as a receptor for the transmissible gastroenteritis virus, a coronavirus, causing fatal diarrhea in newborn pigs; Sus scrofa [Turner 2004]
- the ectoenzyme acts as a receptor for human coronavirus 229E, in vivo infection of primary embryonic cells and bone marrow dendritic cells; Homo sapiens [Wentworth 2005]
- the enzyme activity in muscle decreases during Jinhua ham processing, e.g. salting, with increasing levels of free amino acids which is important for the ham flavor, overview; Sus scrofa [Zhao 2005]
- the enzyme acts as a cellsuface receptor for cells leading to rapid FcgammaRI-mediated phagocytosis of the cells, functionally interacts and partially co-localizes with FcgammaRs in monocytes, cross-linking of cells via the cytoplasmic portion of the enzyme triggers intracellular signalling, overview; Homo sapiens [Mina-Osorio 2005]
- the enzyme acts as major receptor for the CryIAc toxin of Bacillus thuringiensis; Lymantria dispar [Turner 2004]
- the enzyme acts as receptor for the human coronavirus 229E; Homo sapiens [Vijgen 2004]
- the enzyme can associate with tumor-associated antigen L6, TAL6, and enhance the motility of human lung cancer cells and their adhesion to extracellular matrix, overview; Homo sapiens [Chang 2005]
- the enzyme expression is regulated on gingival fibroblasts in response to T-cell-derived cytokines, e.g. interleukin-4 and interleukin-13, overview; Homo sapiens [Kunii 2005]
- the enzyme in granulocytes may cooperate with neprilysin, the enzyme is involved in the metabolism of certain vasoactive peptides in vascular cells in the brain, the enzyme mediates human cytomegalovirus infection, the enzym regulates the cycle-dependent bioavailability of interleukin-8 in the endometrium, the enzyme's activity is regulated by estrogen; Homo sapiens [Turner 2004]
- the enzyme is involved in angiogenesis and cell proliferation; Homo sapiens [Ichimura 2006]
- the enzyme is involved in embryonic angiogenesis and development promoting vascular growth and endothelial cell proliferation; Gallus gallus [Sihn 2006]
- the enzyme is involved in hematopoiesis and bone growth, increased enzyme expression occurs during angiogenesis associated with cancer development; Rattus norvegicus [Jardinaud 2004]
- the enzyme is involved in hydrolysis of neutral or basic amino acids from the N-terminus of bioactive peptides, or of amide or arylamide derivatives of amino acids, the enzyme promotes malignant angiogenesis/tumorigenesis, cell proliferation and tumor cell growth, and is involved in several diseases, e.g. inflammatory, overview, detailed catalytic machanism; Homo sapiens [Xu 2005]
- the enzyme is involved in infection of cells with human cytomegalovirus and in pathogenesis, enzyme inhibition reduces the infection rate, infection induces the production of anti-CD13 antibodies, overview; Homo sapiens [Kasman 2005]
- the enzyme is involved in infection of cells with murine cytomegalovirus and in pathogenesis, enzyme inhibition reduces the infection rate, infection induces the production of anti-CD13 antibodies, overview; Mus musculus [Kasman 2005]
- the enzyme is involved in postsecretory processing of neuropeptides and peptide hormones; Homo sapiens [Roecken 2005]
- the enzyme is involved in signal transduction and monocytic cell adhesion mediating the binding to IgG-receptor FcgammaRs, the enzyme expression is down-regulated during homotypic aggregation, while the enzyme induced the homoypic aggregation, overview; Homo sapiens [Mina-Osorio 2006a]
- the enzyme is involved in the transport and degradation of extracellular peptides, aminopeptidase regulation mechanisms and biological functions, overview; Pseudomonas fluorescens [Jankiewicz 2003]
- the enzyme might be involved in the turnover of intracellular peptides; Streptomyces lividans [Butler 2004]
- the enzyme might contribute to extracellular matrix degradation, the enzyme shows increased surface expression in cases of malignant transformation, inflamation, or T-cell activation; Homo sapiens [Alfalah 2006]
- the enzyme negatively regulates tumor necrosis factor-alpha-induced apoptosis in human neutrophils via inhibition of TNF receptor I shedding, mechanism, overview; Homo sapiens [Cowburn 2006]
- the enzyme plays a key role in tumor cell invasion and angiogenesis, enzyme inhibition by psammaplin A suppresses the invasion and tube formation of endothelial cells stimulated by basic fibroblast growth factor, and proliferation of cancer and endothelial cells, overview; Sus scrofa [Shim 2004]
- the enzyme plays a role in behaviour and nervous system excitability; Drosophila melanogaster [Adang 2004]
- the enzyme plays a role in the modulation of kinins, neuropeptides, and chemotactic mediators as well as in adhesion and cell-cell interactions, it participates in antigen processing and presentation, trimming of peptides protrusing out of MHC class II molecules, and acts in inflammatory processes, interleukin-10 and TGF-beta are involved in enzyme upregulation in monocytes and U-937 cells, overview; Homo sapiens [Kehlen 2004]
- the enzyme plays an important role in tumor cell invasion, the enzyme regulation involves the basic fibroblast growth factor; Homo sapiens [Fontijn 2006]

Enzyme: EC 3.4.11.2: membrane alanyl aminopeptidase.
Protein:
- further papers [Gabrilovac 2008, Cai 2008, Takano 2008, Lukaszuk 2008, Kuehlmann 2009, Li 2009c, Teranishi 2008, Mina-Osorio 2008, Bhosale 2010, Grzywa 2010a, Yang 2009, Liu 2009a, Grzywa 2010b, Inagaki 2010, Hausheer 2011, Saxena 2010, Cui 2010, Li 2010, Padia 2010, Liu 2009b, Nam 2010, Tsirulnikov 2012, Weglarz-Tomczak 2013, Krishnamoorthy 2013, Bedernjak 2016]
- Wistar rats; Rattus norvegicus [Jardinaud 2004]
- alcohol-dependent patients; Homo sapiens [Taracha 2004]
- angiotensin type 1 receptor-blocked rats; Rattus norvegicus [Padia 2007]
- animals with experimental autoimmune encephalomyelitis; Mus musculus [Reinhold 2007]
- cabbage looper, four isozymes APN1-4; Trichoplusia ni [Wang 2005b]
- commercial preparation; Sus scrofa [Li 2007, Vanderheyden 2006]
- commercial product; Sus scrofa [Proost 2007]
- femal Wistar rats; Rattus norvegicus [Acartuerk 2001]
- female C57BL/8 mice; Mus musculus [Aozuka 2004]
- gene AAP1'; Saccharomyces cerevisiae [Caprioglio 2004]
- gene pepN; Lactococcus lactis, Streptomyces lividans, Escherichia coli [Turner 2004, Butler 2004, Golich 2006]
- gilthead sea bream; Sparus aurata [Agirregoitia 2005]
- gypsy moth; Lymantria dispar [Turner 2004, Valaitis 2008]
- isoform CD13; Homo sapiens, Mus musculus [Mina-Osorio 2007, Yang 2007, Petrovic 2007, Terauchi 2007, Tsukamoto 2008, Yamashita 2007]
- isoform CD13, expression in patients with non-small cell lung cancer; Homo sapiens [Tokuhara 2006]
- isoform CD13, patients allergic to grass pollen, birch pollen, or house dust mites; Homo sapiens [Sonneck 2008]
- isozyme APN96; Bombyx mori [Shitomi 2006]
- isozymes APN1-4; Helicoverpa punctigera [Adang 2004]
- leukemic patient; Homo sapiens [Alfalah 2006]
- male Sprague-Dawley; Rattus norvegicus [Irazusta 2003]
- male Wistar rats; Rattus norvegicus [Gasparello-Clemente 2003]
- male sprague-dawley rats; Rattus norvegicus [Agirregoitia 2005]
- rainbow trout; Oncorhynchus mykiss [Agirregoitia 2005]
- strain ATCC 948; Pseudomonas fluorescens [Jankiewicz 2003]
- subsp. thermophilus NCDO 573; Streptococcus salivarius [Midwinter R.G.; Pritchard 1994]
- var. suyo; Cucumis sativus [Yamauchi 2001]
- ANPEP (P15144); Homo sapiens [Fukasawa 2006, Vijgen 2004, Wentworth 2005, Kotlo 2007, Bizon 2017, Weglarz-Tomczak 2016]
- Anpep (P15684); Rattus norvegicus, Rattus norvegicus Wistar [Shibata 2016, Quesada 2017]
- APN (Q95P62), APN (Q95PB9) (APN (Q95P62): adult organism; 2 isoforms in the larval midgut; APN (Q95PB9): adult organism; 2 isoforms in the larval midgut); Aedes aegypti [Pootanakit 2003]
- APN1 (P91887); Plutella xylostella [Denholf 1997]
- APN2 (P91885); Manduca sexta [Denholf 1997]
- APN3 (Q8T7M0) (isozyme APN3; several isozymes, classification into 4 groups); Bombyx mori [Nakanishi 2002]
- APN3 (Q95UF9) (gene APN3harm); Helicoverpa armigera [Wang 2005a]
- APN3 (Q9U8B0) (isozyme APN3; several isozymes, classification into 4 groups); Plutella xylostella [Nakanishi 2002]
- BMEI1324 (Q8YG38) (isoform PepN); Brucella melitensis, Brucella melitensis 16M [Contreras-Rodriguez 2006]
- BMEI1324 (Q8YG38) (strain VTRM1, gene pepN); Brucella melitensis, Brucella melitensis 16M [Contreras-Rodriguez 2003]
- C5H690; Anopheles gambiae, Anopheles gambiae CDC G3 [Zhang 2008a]
- F9W8I6, G0UZY5; Trypanosoma congolense [Pillay 2013]
- LAP3 (P28838); Homo sapiens [Gong 2016]
- pepN (P04825); Escherichia coli [Onohara 2006, Addlagatta 2008, Bhosale 2013]
- pepN (Q9JYV4); Neisseria meningitidis, Neisseria meningitidis serogroup B, Neisseria meningitidis serogroup B MC58 [Nocek 2007, Weglarz-Tomczak 2016]
- Q076V2; Lactobacillus helveticus, Lactobacillus helveticus WSU19 [Soeryapranata 2007]
- Q16L33; Aedes aegypti [Chen 2009]
- Q1W3E8; Acyrthosiphon pisum [Linz 2015]

References:
[Midwinter R.G.; Pritchard 1994] Midwinter R.G.; Pritchard, G.G. Aminopeptidase N from Streptococcus salivarius subsp. thermophilus NCDO 573: purification and properties (1994), J. Appl. Bacteriol., 77, 288-295.
[Denholf 1997] Denholf, P.; Hendrickx, K.; Van Damme, J.; Jansens, S.; Peferoen, M.; Degheele, D.; Van Rie, J. Cloning and characterization of Manduca sexta and Plutella xylostella midgut aminopeptidase N enzymes related to Bacillus thuringiensis toxin-binding proteins (1997), Eur. J. Biochem., 248, 748-761.
[Nakanishi 2002] Nakanishi, K.; Yaoi, K.; Nagino, Y.; Hara, H.; Kitami, M.; Atsumi, S.; Miura, N.; Sato, R. Aminopeptidase N isoforms from the midgut of Bombyx mori and Plutella xylostella - their classification and the factors that determine their binding specificity to Bacillus thuringiensis Cry1A toxin (2002), FEBS Lett., 519, 215-220.
[Contreras-Rodriguez 2003] Contreras-Rodriguez, A.; Ramirez-Zavala, B.; Contreras, A.; Schurig, G.G.; Sriranganathan, N.; Lopez-Merino, A. Purification and characterization of an immunogenic aminopeptidase of Brucella melitensis (2003), Infect. Immun., 71, 5238-5244.
[Pootanakit 2003] Pootanakit, K.; Angsuthanasombat, C.; Panyim, S. Identification of two isoforms of aminopeptidase N in Aedes aegypti larval midgut (2003), J. Biochem. Mol. Biol., 36, 508-513.
[Bauvois 2003] Bauvois, B.; Puiffe, M.L.; Bongui, J.B.; Paillat, S.; Monneret, C.; Dauzonne, D. Synthesis and biological evaluation of novel flavone-8-acetic acid derivatives as reversible inhibitors of aminopeptidase N/CD13 (2003), J. Med. Chem., 46, 3900-3913.
[Acartuerk 2001] Acartuerk, F.; Parlatan, Z.I.; Saracoglu, O.F. Comparison of vaginal aminopeptidase enzymatic activities in various animals and in humans (2001), J. Pharm. Pharmacol., 53, 1499-1504.
[Irazusta 2003] Irazusta, J.; Larrinaga, G.; Agirregoitia, N.; Varona, A.; Casis, L. Effects of morphine administration and its withdrawal on rat brain aminopeptidase activities (2003), Regul. Pept., 110, 225-230.
[Jankiewicz 2003] Jankiewicz, U.; Bielawski, W. The properties and functions of bacterial aminopeptidases (2003), Acta Microbiol. Pol., 52, 217-231.
[Taracha 2004] Taracha, E.; Habrat, B.; Lehner, M.; Wislowska, A.; Woronowicz, B.T.; Bogulas, M.; Charewicz, J.; Markuszewski, C.; Plaznik, A. Alanine aminopeptidase activity in urine: a new marker of chronic alcohol abuse? (2004), Alcohol. Clin. Exp. Res., 28, 729-735.
[Lendeckel 2004] Lendeckel, U.; Bukowska, A.; Laettig, J.H.; Brandt, W. Alanyl-aminopeptidases in human T cells. Structures and functions (2004), Aminopeptidases in Biology and Disease (Hooper, N. M. ; Lendechel, U. , eds. ), 2, 201-227.
[Riemann 2005] Riemann, D.; Tcherkes, A.; Hansen, G.H.; Wulfaenger, J.; Blosz, T.; Danielsen, E.M. Functional co-localization of monocytic aminopeptidase N/CD13 with the Fc gamma receptors CD32 and CD64 (2005), Biochem. Biophys. Res. Commun., 331, 1408-1412.
[Jardinaud 2004] Jardinaud, F.; Banisadr, G.; Noble, F.; Melik-Parsadaniantz, S.; Chen, H.; Dugave, C.; Laplace, H.; Rostene, W.; Fournie-Zaluski, M.C.; Roques, B.P.; Popovici, T. Ontogenic and adult whole body distribution of aminopeptidase N in rat investigated by in vitro autoradiography (2004), Biochimie, 86, 105-113.
[Yamauchi 2001] Yamauchi, Y.; Ejiri, Y.; Tanaka, K. Purification of an aminopeptidase preferentially releasing N-terminal alanine from cucumber leaves and its identification as a plant aminopeptidase N (2001), Biosci. Biotechnol. Biochem., 65, 2802-2805.
[Fontijn 2006] Fontijn, D.; Duyndam, M.C.; van Berkel, M.P.; Yuana, Y.; Shapiro, L.H.; Pinedo, H.M.; Broxterman, H.J.; Boven, E. CD13/Aminopeptidase N overexpression by basic fibroblast growth factor mediates enhanced invasiveness of 1F6 human melanoma cells (2006), Br. J. Cancer, 94, 1627-1636.
[Shim 2004] Shim, J.S.; Lee, H.S.; Shin, J.; Kwon, H.J. Psammaplin A, a marine natural product, inhibits aminopeptidase N and suppresses angiogenesis in vitro (2004), Cancer Lett., 203, 163-169.
[Aozuka 2004] Aozuka, Y.; Koizumi, K.; Saitoh, Y.; Ueda, Y.; Sakurai, H.; Saiki, I. Anti-tumor angiogenesis effect of aminopeptidase inhibitor bestatin against B16-BL6 melanoma cells orthotopically implanted into syngeneic mice (2004), Cancer Lett., 216, 35-42.
[Fukasawa 2006] Fukasawa, K.; Fujii, H.; Saitoh, Y.; Koizumi, K.; Aozuka, Y.; Sekine, K.; Yamada, M.; Saiki, I.; Nishikawa, K. Aminopeptidase N (APN/CD13) is selectively expressed in vascular endothelial cells and plays multiple roles in angiogenesis (2006), Cancer Lett., 243, 135-143.
[Xu 2005] Xu, W.; Li, Q. Progress in the development of aminopeptidase N (APN/CD13) inhibitors (2005), Curr. Med. Chem., 5, 281-301.
[Sihn 2006] Sihn, G.; Savary, K.; Michaud, A.; Fournie-Zaluski, M.C.; Roques, B.P.; Corvol, P.; Gasc, J.M. Aminopeptidase N during the ontogeny of the chick (2006), Differentiation, 74, 119-128.
[Wang 2005a] Wang, G.R.; Liang, G.M.; Wu, K.M.; Guo, Y.Y. Gene cloning and sequencing of aminopeptidase N3, a putative receptor for Bacillus thuringiensis insecticidal Cry1Ac toxin in Helicoverpa armigera (Lepidoptera: Noctuidae) (2005), Eur. J. Entomol., 102, 13-19.
[Caprioglio 2004] Caprioglio, D.R. Yeast aminopeptidases Ape2, Aap1' and Yin7 (2004), Handbook of Proteolytic Enzymes (Barrett, J. ; Rawlings, N. D. ; Woessner, J. F. , eds), 1, 316-318.
[Turner 2004] Turner, A.J. Membrane alanyl aminopeptidase (2004), Handbook of Proteolytic Enzymes (Barrett, J. ; Rawlings, N. D. ; Woessner, J. F. , eds. ), 1, 289-294.
[Adang 2004] Adang, M.J. Insect aminopeptidase N (2004), Handbook of Proteolytic Enzymes (Barrett, J. ; Rawlings, N. D. ; Woessner, J. F. , eds. ), 1, 296-299.
[Butler 2004] Butler, M.J. Aminopeptidase N (Streptomyces lividans) (2004), Handbook of Proteolytic Enzymes (Barrett, J. ; Rawlings, N. D. ; Woessner, J. F. , eds. ), 1, 322-323.
[Wang 2005b] Wang, P.; Zhang, X.; Zhang, J. Molecular characterization of four midgut aminopeptidase N isozymes from the cabbage looper, Trichoplusia ni (2005), Insect Biochem. Mol. Biol., 35, 611-620.
[Chang 2005] Chang, Y.W.; Chen, S.C.; Cheng, E.C.; Ko, Y.P.; Lin, Y.C.; Kao, Y.R.; Tsay, Y.G.; Yang, P.C.; Wu, C.W.; Roffler, S.R. CD13 (aminopeptidase N) can associate with tumor-associated antigen L6 and enhance the motility of human lung cancer cells (2005), Int. J. Cancer, 116, 243-252.
[Vijgen 2004] Vijgen, L.; Keyaerts, E.; Zlateva, K.; Van Ranst, M. Identification of six new polymorphisms in the human coronavirus 229E receptor gene (aminopeptidase N/CD13) (2004), Int. J. Infect. Dis., 8, 217-222.
[Kehlen 2004] Kehlen, A.; Geisler, M.; Olsen, J.; Sablotzki, A.; Langner, J.; Riemann, D. IL-10 and TGF-beta differ in their regulation of aminopeptidase N/CD13 expression in monocytes (2004), Int. J. Mol. Med., 13, 877-882.
[Shitomi 2006] Shitomi, Y.; Hayakawa, T.; Hossain, D.M.; Higuchi, M.; Miyamoto, K.; Nakanishi, K.; Sato, R.; Hori, H. A novel 96-kDa aminopeptidase localized on epithelial cell membranes of Bombyx mori midgut, which binds to Cry1Ac toxin of Bacillus thuringiensis (2006), J. Biochem., 139, 223-233.
[Alfalah 2006] Alfalah, M.; Krahn, M.P.; Wetzel, G.; von Horsten, S.; Wolke, C.; Hooper, N.; Kalinski, T.; Krueger, S.; Naim, H.Y.; Lendeckel, U. A mutation in aminopeptidase N (CD13) isolated from a patient suffering from leukemia leads to an arrest in the endoplasmic reticulum (2006), J. Biol. Chem., 281, 11894-11900.
[Cowburn 2006] Cowburn, A.S.; Sobolewski, A.; Reed, B.J.; Deighton, J.; Murray, J.; Cadwallader, K.A.; Bradley, J.R.; Chilvers, E.R. Aminopeptidase N (CD13) regulates tumor necrosis factor-alpha-induced apoptosis in human neutrophils (2006), J. Biol. Chem., 281, 12458-12467.
[Roecken 2005] Roecken, C.; Licht, J.; Roessner, A.; Carl-McGrath, S. Canalicular immunostaining of aminopeptidase N (CD13) as a diagnostic marker for hepatocellular carcinoma (2005), J. Clin. Pathol., 58, 1069-1075.
[Agirregoitia 2005] Agirregoitia, N.; Laiz-Carrion, R.; Varona, A.; Rio, M.P.; Mancera, J.M.; Irazusta, J. Distribution of peptidase activity in teleost and rat tissues (2005), J. Comp. Physiol. B, 175, 433-444.
[Mina-Osorio 2005] Mina-Osorio, P.; Ortega, E. Aminopeptidase N (CD13) functionally interacts with FcgammaRs in human monocytes (2005), J. Leukocyte Biol., 77, 1008-1017.
[Mina-Osorio 2006a] Mina-Osorio, P.; Shapiro, L.H.; Ortega, E. CD13 in cell adhesion: aminopeptidase N (CD13) mediates homotypic aggregation of monocytic cells (2006), J. Leukocyte Biol., 79, 719-730.
[Kunii 2005] Kunii, R.; Nemoto, E.; Kanaya, S.; Tsubahara, T.; Shimauchi, H. Expression of CD13/aminopeptidase N on human gingival fibroblasts and up-regulation upon stimulation with interleukin-4 and interleukin-13 (2005), J. Periodontal Res., 40, 138-146.
[Zhao 2005] Zhao, G.M.; Zhou, G.H.; Tian, W.; Xu, X.L.; Wang, Y.L.; Luo, X. Changes of alanyl aminopeptidase activity and free amino acid contents in biceps femoris during processing of Jinhua ham (2005), Meat Sci., 71, 612-619.
[Witek 2004] Witek, B.; Ochwanowska, E.; Kolataj, A.; Krol, T.; Baranowska, D.; Rafay, J. Insulin-induced changes of proteolytic activity of the lysosomal enzymes (2004), Neuroendocrinol. Lett., 25, 83-86.
[Ichimura 2006] Ichimura, E.; Yamada, M.; Nishikawa, K.; Abe, F.; Nakajima, T. Immunohistochemical expression of aminopeptidase N (CD13) in human lung squamous cell carcinomas, with special reference to bestatin adjuvant therapy (2006), Pathol. Int., 56, 296-300.
[Gasparello-Clemente 2003] Gasparello-Clemente, E.; Casis, L.; Varona, A.; Gil, J.; Irazusta, J.; Silveira, P.F. Aminopeptidases in visceral organs during alterations in body fluid volume and osmolality (2003), Peptides, 24, 1367-1372.
[Golich 2006] Golich, F.C.; Han, M.; Crowder, M.W. Over-expression, purification, and characterization of aminopeptidase N from Escherichia coli (2006), Protein Expr. Purif., 47, 634-639.
[Kasman 2005] Kasman, L.M. CD13/aminopeptidase N and murine cytomegalovirus infection (2005), Virology, 334, 1-9.
[Wentworth 2005] Wentworth, D.E.; Tresnan, D.B.; Turner, B.C.; Lerman, I.R.; Bullis, B.; Hemmila, E.M.; Levis, R.; Shapiro, L.H.; Holmes, K.V. Cells of human aminopeptidase N (CD13) transgenic mice are infected by human coronavirus-229E in vitro, but not in vivo (2005), Virology, 335, 185-197.
[Reinhold 2007] Reinhold, D.; Biton, A.; Goihl, A.; Pieper, S.; Lendeckel, U.; Faust, J.; Neubert, K.; Bank, U.; Taeger, M.; Ansorge, S.; Brocke, S. Dual inhibition of dipeptidyl peptidase IV and aminopeptidase N suppresses inflammatory immune responses (2007), Ann. N. Y. Acad. Sci., 1110, 402-409.
[Onohara 2006] Onohara, Y.; Nakajima, Y.; Ito, K.; Xu, Y.; Nakashima, K.; Ito, T.; Yoshimoto, T. Crystallization and preliminary X-ray characterization of aminopeptidase N from Escherichia coli (2006), Acta Crystallogr. Sect. F, 62, 699-701.
[Kotlo 2007] Kotlo, K.; Shukla, S.; Tawar, U.; Skidgel, R.A.; Danziger, R.S. Aminopeptidase N reduces basolateral Na+ -K+ -ATPase in proximal tubule cells (2007), Am. J. Physiol. Renal Physiol., 293, F1047-F1053.
[Mina-Osorio 2007] Mina-Osorio, P.; Soto-Cruz, I.; Ortega, E. A role for galectin-3 in CD13-mediated homotypic aggregation of monocytes (2007), Biochem. Biophys. Res. Commun., 353, 605-610.
[Yang 2007] Yang, E.; Shim, J.S.; Woo, H.J.; Kim, K.W.; Kwon, H.J. Aminopeptidase N/CD13 induces angiogenesis through interaction with a pro-angiogenic protein, galectin-3 (2007), Biochem. Biophys. Res. Commun., 363, 336-341.
[Li 2007] Li, Q.; Fang, H.; Xu, W. Novel 3-galloylamido-N-substituted-2,6-piperidinedione-N-acetamide peptidomimetics as metalloproteinase inhibitors (2007), Bioorg. Med. Chem. Lett., 17, 2935-2938.
[Petrovic 2007] Petrovic, N.; Schacke, W.; Gahagan, J.R.; OConor, C.A.; Winnicka, B.; Conway, R.E.; Mina-Osorio, P.; Shapiro, L.H. CD13/APN regulates endothelial invasion and filopodia formation (2007), Blood, 110, 142-150.
[Proost 2007] Proost, P.; Mortier, A.; Loos, T.; Vandercappellen, J.; Gouwy, M.; Ronsse, I.; Schutyser, E.; Put, W.; Parmentier, M.; Struyf, S.; Van Damme, J. Proteolytic processing of CXCL11 by CD13/aminopeptidase N impairs CXCR3 and CXCR7 binding and signaling and reduces lymphocyte and endothelial cell migration (2007), Blood, 110, 37-44.
[Terauchi 2007] Terauchi, M.; Kajiyama, H.; Shibata, K.; Ino, K.; Nawa, A.; Mizutani, S.; Kikkawa, F. Inhibition of APN/CD13 leads to suppressed progressive potential in ovarian carcinoma cells (2007), BMC Cancer, 7, 140.
[Tsukamoto 2008] Tsukamoto, H.; Shibata, K.; Kajiyama, H.; Terauchi, M.; Nawa, A.; Kikkawa, F. Aminopeptidase N (APN)/CD13 inhibitor, Ubenimex, enhances radiation sensitivity in human cervical cancer (2008), BMC Cancer, 8, 74.
[Tokuhara 2006] Tokuhara, T.; Hattori, N.; Ishida, H.; Hirai, T.; Higashiyama, M.; Kodama, K.; Miyake, M. Clinical significance of aminopeptidase N in non-small cell lung cancer (2006), Clin. Cancer Res., 12, 3971-3978.
[Contreras-Rodriguez 2006] Contreras-Rodriguez, A.; Seleem, M.N.; Schurig, G.G.; Sriranganathan, N.; Boyle, S.M.; Lopez-Merino, A. Cloning, expression and characterization of immunogenic aminopeptidase N from Brucella melitensis (2006), FEMS Immunol. Med. Microbiol., 48, 252-256.
[Vanderheyden 2006] Vanderheyden, P.M.; Demaegdt, H.; Swales, J.; Lenaerts, P.J.; De Backer, J.P.; Vogel, L.K.; Vauquelin, G. Synergistic inhibition of the enzymatic activity of aminopeptidase N by divalent metal ion chelators (2006), Fundam. Clin. Pharmacol., 20, 613-619.
[Padia 2007] Padia, S.H.; Kemp, B.A.; Howell, N.L.; Siragy, H.M.; Fournie-Zaluski, M.C.; Roques, B.P.; Carey, R.M. Intrarenal aminopeptidase N inhibition augments natriuretic responses to angiotensin III in angiotensin type 1 receptor-blocked rats (2007), Hypertension, 49, 625-630.
[Soeryapranata 2007] Soeryapranata, E.; Powers, J.R.; Unlu, G. Cloning and characterization of debittering peptidases, PepE, PepO, PepO2, PepO3, and PepN, of Lactobacillus helveticus WSU19 (2007), Int. Dairy J., 17, 1096-1106.
[Yamashita 2007] Yamashita, M.; Kajiyama, H.; Terauchi, M.; Shibata, K.; Ino, K.; Nawa, A.; Mizutani, S.; Kikkawa, F. Involvement of aminopeptidase N in enhanced chemosensitivity to paclitaxel in ovarian carcinoma in vitro and in vivo (2007), Int. J. Cancer, 120, 2243-2250.
[Sonneck 2008] Sonneck, K.; Baumgartner, C.; Rebuzzi, L.; Marth, K.; Chen, K.W.; Hauswirth, A.W.; Florian, S.; Vrtala, S.; Buehring, H.J.; Valenta, R.; Valent, P. Recombinant allergens promote expression of aminopeptidase-N (CD13) on basophils in allergic patients (2008), Int. J. Immunopathol. Pharmacol., 21, 11-21.
[Ito 2006] Ito, K.; Nakajima, Y.; Onohara, Y.; Takeo, M.; Nakashima, K.; Matsubara, F.; Ito, T.; Yoshimoto, T. Crystal structure of aminopeptidase N (proteobacteria alanyl aminopeptidase) from Escherichia coli and conformational change of methionine 260 involved in substrate recognition (2006), J. Biol. Chem., 281, 33664-33676.
[Nocek 2007] Nocek, B.; Mulligan, R.; Bargassa, M.; Collart, F.; Joachimiak, A. Crystal structure of aminopeptidase N from human pathogen Neisseria meningitidis (2007), Proteins Struct. Funct. Bioinform., 70, 273-279.
[Zhang 2008a] Zhang, R.; Hua, G.; Andacht, T.M.; Adang, M.J. A 106-kDa aminopeptidase is a putative receptor for Bacillus thuringiensis Cry11Ba toxin in the mosquito Anopheles gambiae (2008), Biochemistry, 47, 11263-11272.
[Addlagatta 2008] Addlagatta, A.; Gay, L.; Matthews, B.W. Structural basis for the unusual specificity of Escherichia coli aminopeptidase N (2008), Biochemistry, 47, 5303-5311.
[Valaitis 2008] Valaitis, A.P. Bacillus thuringiensis pore-forming toxins trigger massive shedding of GPI-anchored aminopeptidase N from gypsy moth midgut epithelial cells (2008), Insect Biochem. Mol. Biol., 38, 611-618.
[Gabrilovac 2008] Gabrilovac, J.; Breljak, D.; Cupic, B. Regulation of aminopeptidase N (EC 3.4.11.2; APN; CD13) on the HL-60 cell line by TGF-beta1 (2008), Int. Immunopharmacol., 8, 613-623.
[Cai 2008] Cai, J.; Kehoe, O.; Smith, G.M.; Hykin, P.; Boulton, M.E. The angiopoietin/Tie-2 system regulates pericyte survival and recruitment in diabetic retinopathy (2008), Invest. Ophthalmol. Vis. Sci., 49, 2163-2171.
[Takano 2008] Takano, T.; Katada, Y.; Moritoh, S.; Ogasawara, M.; Satoh, K.; Satoh, R.; Tanabe, M.; Hohdatsu, T. Analysis of the mechanism of antibody-dependent enhancement of feline infectious peritonitis virus infection: aminopeptidase N is not important and a process of acidification of the endosome is necessary (2008), J. Gen. Virol., 89, 1025-1029.
[Lukaszuk 2008] Lukaszuk, A.; Demaegdt, H.; Szemenyei, E.; Toth, G.; Tymecka, D.; Misicka, A.; Karoyan, P.; Vanderheyden, P.; Vauquelin, G.; Tourwe, D. Beta-homo-amino acid scan of angiotensin IV (2008), J. Med. Chem., 51, 2291-2296.
[Kuehlmann 2009] Kuehlmann, U.C.; Chwieralski, C.E.; van den Brule, S.; Roecken, C.; Reinhold, D.; Welte, T.; Buehling, F. Modulation of cytokine production and silica-induced lung fibrosis by inhibitors of aminopeptidase N and of dipeptidyl peptidase-IV-related proteases (2009), Life Sci., 84, 1-11.
[Li 2009c] Li, S.H.; Li, G.; Huang, H.M.; Xiong, F.; Mai, X.; Kuang, B.H.; Liu, C.M.; Tu, G.G. Synthesis of 1,3,4-thiadiazole derivatives as aminopeptidase N inhibitors (2009), Pharmazie, 64, 67-70.
[Teranishi 2008] Teranishi, J.; Ishiguro, H.; Hoshino, K.; Noguchi, K.; Kubota, Y.; Uemura, H. Evaluation of role of angiotensin III and aminopeptidases in prostate cancer cells (2008), Prostate, 68, 1666-1673.
[Mina-Osorio 2008] Mina-Osorio, P. The moonlighting enzyme CD13: old and new functions to target (2008), Trends Mol. Med., 14, 361-371.
[Bhosale 2010] Bhosale, M.; Pande, S.; Kumar, A.; Kairamkonda, S.; Nandi, D. Characterization of two M17 family members in Escherichia coli, Peptidase A and Peptidase B (2010), Biochem. Biophys. Res. Commun., 395, 76-81.
[Grzywa 2010a] Grzywa, R.; Oleksyszyn, J.; Salvesen, G.S.; Drag, M. Identification of very potent inhibitor of human aminopeptidase N (CD13) (2010), Bioorg. Med. Chem. Lett., 20, 2497-2499.
[Yang 2009] Yang, K.; Wang, Q.; Su, L.; Fang, H.; Wang, X.; Gong, J.; Wang, B.; Xu, W. Design and synthesis of novel chloramphenicol amine derivatives as potent aminopeptidase N (APN/CD13) inhibitors (2009), Bioorg. Med. Chem., 17, 3810-3817.
[Liu 2009a] Liu, Y.; Shang, L.; Fang, H.; Zhu, H.; Mu, J.; Wang, Q.; Wang, X.; Yuan, Y.; Xu, W. Design, synthesis, and preliminary studies of the activity of novel derivatives of N-cinnamoyl-L-aspartic acid as inhibitors of aminopeptidase N/CD13 (2009), Bioorg. Med. Chem., 17, 7398-7404.
[Grzywa 2010b] Grzywa, R.; Sokol, A.M.; Sienczyk, M.; Radziszewicz, M.; Kosciolek, B.; Carty, M.P.; Oleksyszyn, J. New aromatic monoesters of alpha-aminoaralkylphosphonic acids as inhibitors of aminopeptidase N/CD13 (2010), Bioorg. Med. Chem., 18, 2930-2936.
[Inagaki 2010] Inagaki, Y.; Tang, W.; Zhang, L.; Du, G.; Xu, W.; Kokudo, N. Novel aminopeptidase N (APN/CD13) inhibitor 24F can suppress invasion of hepatocellular carcinoma cells as well as angiogenesis (2010), Biosci. Trends, 4, 56-60.
[Hausheer 2011] Hausheer, F.H.; Parker, A.R.; Petluru, P.N.; Jair, K.W.; Chen, S.; Huang, Q.; Chen, X.; Ayala, P.Y.; Shanmugarajah, D.; Kochat, H. Mechanistic study of BNP7787-mediated cisplatin nephroprotection: modulation of human aminopeptidase N (2011), Cancer Chemother. Pharmacol., 67, 381-391.
[Saxena 2010] Saxena, A.; Rai, A.; Raina, V.; Seth, T.; Mitra, D.K. Expression of CD13/aminopeptidase N in precursor B-cell leukemia: role in growth regulation of B cells (2010), Cancer Immunol. Immunother., 59, 125-135.
[Cui 2010] Cui, S.X.; Qu, X.J.; Gao, Z.H.; Zhang, Y.S.; Zhang, X.F.; Zhao, C.R.; Xu, W.F.; Li, Q.B.; Han, J.X. Targeting aminopeptidase N (APN/CD13) with cyclic-imide peptidomimetics derivative CIP-13F inhibits the growth of human ovarian carcinoma cells (2010), Cancer Lett., 292, 153-162.
[Li 2010] Li, Q.; Fang, H.; Wang, X.; Xu, W. Novel cyclic-imide peptidomimetics as aminopeptidase N inhibitors. Structure-based design, chemistry and activity evaluation. II (2010), Eur. J. Med. Chem., 45, 1618-1626.
[Padia 2010] Padia, S.H.; Howell, N.L.; Kemp, B.A.; Fournie-Zaluski, M.C.; Roques, B.P.; Carey, R.M. Intrarenal aminopeptidase N inhibition restores defective angiotensin II type 2-mediated natriuresis in spontaneously hypertensive rats (2010), Hypertension, 55, 474-480.
[Chen 2009] Chen, J.; Aimanova, K.G.; Pan, S.; Gill, S.S. Identification and characterization of Aedes aegypti aminopeptidase N as a putative receptor of Bacillus thuringiensis Cry11A toxin (2009), Insect Biochem. Mol. Biol., 39, 688-696.
[Liu 2009b] Liu, B.; Li, G.; Sui, X.; Yin, J.; Wang, H.; Ren, X. Expression and functional analysis of porcine aminopeptidase N produced in prokaryotic expression system (2009), J. Biotechnol., 141, 91-96.
[Nam 2010] Nam, E.; Lee, C. Contribution of the porcine aminopeptidase N (CD13) receptor density to porcine epidemic diarrhea virus infection (2010), Vet. Microbiol., 144, 41-50.
[Tsirulnikov 2012] Tsirulnikov, K.; Abuladze, N.; Bragin, A.; Faull, K.; Cascio, D.; Damoiseaux, R.; Schibler, M.J.; Pushkin, A. Inhibition of aminoacylase 3 protects rat brain cortex neuronal cells from the toxicity of 4-hydroxy-2-nonenal mercapturate and 4-hydroxy-2-nonenal (2012), Toxicol. Appl. Pharmacol., 263, 303-314.
[Weglarz-Tomczak 2013] Weglarz-Tomczak, E.; Poreba, M.; Byzia, A.; Berlicki, L.; Nocek, B.; Mulligan, R.; Joachimiak, A.; Drag, M.; Mucha, A. An integrated approach to the ligand binding specificity of Neisseria meningitidis M1 alanine aminopeptidase by fluorogenic substrate profiling, inhibitory studies and molecular modeling (2013), Biochimie, 95, 419-428.
[Krishnamoorthy 2013] Krishnamoorthy, M.; Achary, A. Exploration of Sitagliptin as a potential inhibitor for the M1 Alanine aminopeptidase enzyme in Plasmodium falciparum using computational docking (2013), Bioinformation, 9, 293-298.
[Pillay 2013] Pillay, D.; Boulange, A.F.; Coustou, V.; Baltz, T.; Coetzer, T.H. Recombinant expression and biochemical characterisation of two alanyl aminopeptidases of Trypanosoma congolense (2013), Exp. Parasitol., 135, 675-684.
[Bhosale 2013] Bhosale, M.; Kumar, A.; Das, M.; Bhaskarla, C.; Agarwal, V.; Nandi, D. Catalytic activity of Peptidase N is required for adaptation of Escherichia coli to nutritional downshift and high temperature stress (2013), Microbiol. Res., 168, 56-64.
[Shibata 2016] Shibata, M.; Koike, M.; Kusumi, S.; Sato, N.; Uchiyama, Y. A specific tripeptidyl substrate for tripeptidyl peptidase activity is effectively hydrolyzed by alanyl aminopeptidase/aminopeptidase N/CD13 in the rat kidney (2016), Arch. Histol. Cytol., 76, 1-8 .
[Gong 2016] Gong, Q.; Shi, W.; Li, L.; Ma, H. Leucine aminopeptidase may contribute to the intrinsic resistance of cancer cells toward cisplatin as revealed by an ultrasensitive fluorescent probe (2016), Chem. Sci., 7, 788-792 .
[Bizon 2017] Bizon, A.; Milnerowicz, H. The effect of passive and active exposure to tobacco smoke on lipid profile parameters and the activity of certain membrane enzymes in the blood of women in the first trimester of pregnancy (2017), Environ. Toxicol. Pharmacol., 53, 74-80 .
[Weglarz-Tomczak 2016] Weglarz-Tomczak, E.; Berlicki, L.; Pawelczak, M.; Nocek, B.; Joachimiak, A.; Mucha, A. A structural insight into the P1S1 binding mode of diaminoethylphosphonic and phosphinic acids, selective inhibitors of alanine aminopeptidases (2016), Eur. J. Med. Chem., 117, 187-196 .
[Bedernjak 2016] Bedernjak, A.F.; Zaytsev, A.V.; Babolat, M.; Cellier, M.; James, A.L.; Orenga, S.; Perry, J.D.; Groundwater, P.W.; Anderson, R.J. Synthesis and evaluation of novel 7- and 8-aminophenoxazinones for the detection of beta-alanine aminopeptidase activity and the reliable identification of Pseudomonas aeruginosa in clinical samples (2016), J. Med. Chem., 59, 4476-4487 .
[Linz 2015] Linz, L.B.; Liu, S.; Chougule, N.P.; Bonning, B.C. In vitro evidence supports membrane alanyl aminopeptidase N as a receptor for a plant virus in the pea aphid vector (2015), J. Virol., 89, 11203-11212 .
[Quesada 2017] Quesada, A.; Segarra, A.B.; Montoro-Molina, S.; de Gracia, M.D.; Osuna, A.; O'Valle, F.; Gomez-Guzman, M.; Vargas, F.; Wangensteen, R. Glutamyl aminopeptidase in microvesicular and exosomal fractions of urine is related with renal dysfunction in cisplatin-treated rats (2017), PLoS ONE, 12, e0175462 .